L-lysine catabolic process (via L-saccharopine) (Dmel)
GO-CAM causal activity model. Organism: Drosophila melanogaster.
Gene products: Aldh7A1, CG6321, CG9547, Dld, Dlst, LKRSDH, Oadh

Steps, upstream to downstream:
1. saccharopine dehydrogenase (NAD+, L-lysine-forming) activity, enabled by LKRSDH [direct assay: PMID 18695041]
   L-lysinium(1+) => L-saccharopinate(1-) [PMID 18695041]
   occurs in: mitochondrion [GO_REF:0000024]
   part of: L-lysine catabolic process [PMID 28986444]

2. saccharopine dehydrogenase (NAD+, L-glutamate-forming) activity, enabled by LKRSDH [sequence similarity: GO_REF:0000024]
   L-saccharopinate(1-) => L-allysine zwitterion
   occurs in: mitochondrion [GO_REF:0000024]
   part of: L-lysine catabolic process [PMID 28986444]

3. L-aminoadipate-semialdehyde dehydrogenase [NAD(P)+] activity, enabled by Aldh7A1 [sequence similarity: GO_REF:0000024]
   L-allysine zwitterion => L-2-aminoadipate(1-)
   occurs in: mitochondrion [GO_REF:0000024]
   part of: L-lysine catabolic process [GO_REF:0000024]

4. L-2-aminoadipate:2-oxoglutarate transaminase activity, enabled by CG6321 [sequence similarity: GO_REF:0000024]
   L-2-aminoadipate(1-) => 2-oxoadipate(2-)
   occurs in: mitochondrial matrix [GO_REF:0000024]
   part of: L-lysine catabolic process

5. 2-oxoadipate dehydrogenase activity, enabled by Oadh [sequence similarity: GO_REF:0000024]
   input: 2-oxoadipate(2-)
   occurs in: mitochondrion [GO_REF:0000024]
   part of: L-lysine catabolic process [PMID 38416643]
   provides input for step 6 (Dlst dihydrolipoyllysine-residue succinyltransferase activity) [sequence similarity: GO_REF:0000024]

6. dihydrolipoyllysine-residue succinyltransferase activity, enabled by Dlst [sequence similarity: GO_REF:0000024]
   occurs in: mitochondrion [GO_REF:0000024]
   output: glutaryl-CoA(5-)
   part of: L-lysine catabolic process [GO_REF:0000111]
   provides input for step 7 (Dld dihydrolipoyl dehydrogenase (NADH) activity) [sequence similarity: GO_REF:0000024]

7. dihydrolipoyl dehydrogenase (NADH) activity, enabled by Dld [sequence similarity: GO_REF:0000024]
   occurs in: mitochondrial matrix [GO_REF:0000024]
   part of: L-lysine catabolic process [GO_REF:0000024]

8. glutaryl-CoA dehydrogenase activity, enabled by CG9547 [sequence similarity: GO_REF:0000024]
   glutaryl-CoA(5-) => crotonoyl-CoA(4-) [GO_REF:0000024]
   occurs in: mitochondrion [GO_REF:0000024]
   part of: L-lysine catabolic process [GO_REF:0000024]